OMG: pathway-derived functional interactions
Reactome functional interaction network. Organism: Homo sapiens.

OMG is functionally linked, without direction, to [same complex, shared input] ARHGDIA, LINGO1, NGFR, RHOA.
OMG is functionally linked, without direction, to [shared input] RTN4R.